E3 ubiquitin ligase: RNFT2 (ring finger protein, transmembrane 2)
Species: Homo sapiens
Database: UbiBrowser, known E3 ligase substrates
Description: E3 family: RING

Substrates (1):
- IL3RA (interleukin 3 receptor subunit alpha): Here we found that RNFT2 (RING finger transmembrane-domain containing protein 2, also TMEM118), a previously uncharacterized RING finger ubiquitin E3 ligase, negatively regulated IL3-dependent cellular responses through IL3Ralpha ubiquitination and degradation in the proteasome; PMID 31990690
